Pathway: ppGpp biosynthesis
Organism: Escherichia coli O8 (strain IAI1)

Class: Purine metabolism

Sub-pathway: ppGpp from GTP
Step 2 of 2: Guanosine-5'-triphosphate,3'-diphosphate pyrophosphatase, gene gppA (ECIAI1_3965), UniProt B7M5C6, EC 3.6.1.40
  guanosine 3'-diphosphate 5'-triphosphate + H2O = guanosine 3',5'-bis(diphosphate) + phosphate + H(+) [RHEA:13073]
  Evidence for the pathway: by sequence model
